Pathway: chlorophyll biosynthesis (light-independent)
Organism: Synechococcus sp. (strain ATCC 27144 / PCC 6301 / SAUG 1402/1) (Anacystis nidulans)

Class: Porphyrin-containing compound metabolism

Member: Magnesium-protoporphyrin IX monomethyl ester [oxidative] cyclase, gene acsF (syc2188_d), UniProt Q5MZZ2, EC 1.14.13.81
  Mg-protoporphyrin IX 13-monomethyl ester + 3 NADPH + 3 O2 + 2 H(+) = 3,8-divinyl protochlorophyllide a + 3 NADP(+) + 5 H2O [RHEA:33235]
  Cofactors: Fe cation
  Evidence for the pathway: by sequence model
Member: Light-independent protochlorophyllide reductase subunit B, gene chlB (syc2256_d), UniProt Q5MZS4, EC 1.3.7.7
  chlorophyllide a + oxidized 2[4Fe-4S]-[ferredoxin] + 2 ADP + 2 phosphate = protochlorophyllide a + reduced 2[4Fe-4S]-[ferredoxin] + 2 ATP + 2 H2O [RHEA:28202]
  Cofactors: [4Fe-4S] cluster
  Function: Component of the dark-operative protochlorophyllide reductase (DPOR) that uses Mg-ATP and reduced ferredoxin to reduce ring D of protochlorophyllide (Pchlide) to form chlorophyllide a (Chlide). This reaction is light-independent. The NB-protein (ChlN-ChlB) is the catalytic component of the complex.
  Evidence for the pathway: by sequence model
Member: Light-independent protochlorophyllide reductase iron-sulfur ATP-binding protein, gene chlL (syc0137_c), UniProt Q5N5U1, EC 1.3.7.7
  chlorophyllide a + oxidized 2[4Fe-4S]-[ferredoxin] + 2 ADP + 2 phosphate = protochlorophyllide a + reduced 2[4Fe-4S]-[ferredoxin] + 2 ATP + 2 H2O [RHEA:28202]
  Cofactors: [4Fe-4S] cluster
  Function: Component of the dark-operative protochlorophyllide reductase (DPOR) that uses Mg-ATP and reduced ferredoxin to reduce ring D of protochlorophyllide (Pchlide) to form chlorophyllide a (Chlide). This reaction is light-independent. The L component serves as a unique electron donor to the NB-component of the complex, and binds Mg-ATP.
  Evidence for the pathway: by sequence model
Member: Light-independent protochlorophyllide reductase subunit N, gene chlN (syc0136_c), UniProt Q5N5U2, EC 1.3.7.7
  chlorophyllide a + oxidized 2[4Fe-4S]-[ferredoxin] + 2 ADP + 2 phosphate = protochlorophyllide a + reduced 2[4Fe-4S]-[ferredoxin] + 2 ATP + 2 H2O [RHEA:28202]
  Cofactors: [4Fe-4S] cluster
  Function: Component of the dark-operative protochlorophyllide reductase (DPOR) that uses Mg-ATP and reduced ferredoxin to reduce ring D of protochlorophyllide (Pchlide) to form chlorophyllide a (Chlide). This reaction is light-independent. The NB-protein (ChlN-ChlB) is the catalytic component of the complex.
  Evidence for the pathway: by sequence model
